Olfr102 (MGI:MGI:2177485)
GO-CAM causal activity model. Organism: Mus musculus.

Annotated activities:
- Or12d2 acts causally upstream of or within sensory perception of smell [sequence orthology: PMID 14611657]
- Or12d2 acts causally upstream of or within G protein-coupled receptor signaling pathway [sequence orthology: PMID 14611657]
- Or12d2 has olfactory receptor activity [sequence orthology: PMID 14611657]
Other statements:
- Or12d2 (located in membrane) [sequence orthology: PMID 14611657]